RHEA:11548: acetoxybutynylbithiophene deacetylase

Enzyme classification: EC 3.1.1.54, acetoxybutynylbithiophene deacetylase
Equation: 5-(4-acetoxybut-1-ynyl)-2,2'-bithiophene + H2O = 5-(4-hydroxy-but-1-ynyl)-2,2'-bithiophene + acetate + H(+)
Participants:
- 5-(4-acetoxybut-1-ynyl)-2,2'-bithiophene: CHEBI:17181; formula C14H12O2S2, charge 0; SMILES CC(=O)OCCC#Cc1ccc(-c2cccs2)s1
- H2O [water]: CHEBI:15377; formula H2O, charge 0; SMILES O
- 5-(4-hydroxy-but-1-ynyl)-2,2'-bithiophene [5-(4-hydroxybut-1-ynyl)-2,2'-bithiophene]: CHEBI:16887; formula C12H10OS2, charge 0; SMILES OCCC#Cc1ccc(-c2cccs2)s1
- acetate: CHEBI:30089; formula C2H3O2, charge -1; SMILES CC(=O)[O-]
- H(+) [hydron]: CHEBI:15378; formula H, charge 1; SMILES [H+]
Reaction SMILES (left to right): CC(=O)OCCC#CC1=CC=C(C2=CC=CS2)S1.[H]O[H]>>OCCC#CC1=CC=C(C2=CC=CS2)S1.CC(=O)[O-].[H+]
Status: approved, chemically balanced.
Gene Ontology function: GO:0047373 acetoxybutynylbithiophene deacetylase activity
Cross-references: MetaCyc 3.1.1.54-RXN; KEGG R04490
Comment: Published in: Sutfeld, R. and Towers, G.H.N. 5-(4-Acetoxy-1-butinyl)-2,2′-bithiophene:acetate esterase from Tagetes patula. Phytochemistry 21 (1982) 277–279.
